EC 1.14.20.7: 2-oxoglutarate/L-arginine monooxygenase/decarboxylase (succinate-forming)

Other names: ethylene-forming enzyme
Class: Oxidoreductases (EC 1.-.-.-) > Acting on paired donors, with incorporation or reduction of molecular oxygen. The oxygen incorporated need not be derived from O2 (EC 1.14.-.-) > With 2-oxoglutarate as one donor, and the other dehydrogenated (EC 1.14.20.-)
Reaction catalysed:
- L-arginine + 2-oxoglutarate + O2 = guanidine + L-glutamate 5-semialdehyde + succinate + CO2
Rhea reactions: L-arginine + 2-oxoglutarate + O2 = guanidine + L-glutamate 5-semialdehyde + succinate + CO2 (RHEA:31535)
Comments:
- This is one of two simultaneous reactions catalyzed by the enzyme, which is responsible for ethylene production in bacteria of the Pseudomonas syringae group.
- In the other reaction (EC 1.13.12.19) the enzyme catalyzes the dioxygenation of 2-oxoglutarate forming ethylene and three molecules of carbon dioxide.
- The enzyme catalyzes two cycles of the ethylene-forming reaction for each cycle of the succinate-forming reaction, so that the stoichiometry of the products ethylene and succinate is 2:1.
- The product of the enzyme, L-glutamate 5-semialdehyde, exists in equilibrium with the cyclic form (S)-1-pyrroline-5-carboxylate.
- Formerly EC 1.14.11.34.
Cofactors recorded on its proteins: Fe(2+) (6)
Pathways recorded on its proteins:
- Alkene biosynthesis; ethylene biosynthesis via 2-oxoglutarate (6)

Swiss-Prot proteins (6 in 6 organisms):
- Pseudomonas amygdali pv. sesami (Pseudomonas syringae pv. sesami): efe (Q9Z377)
- Pseudomonas cannabina: efe (Q7BS31)
- Pseudomonas savastanoi pv. glycinea (Pseudomonas syringae pv. glycinea): efe (Q7BS32)
- Pseudomonas savastanoi pv. phaseolicola (Pseudomonas syringae pv. phaseolicola): efe (P32021)
- Pseudomonas syringae pv. pisi: efe (Q9Z3T0)
- Ralstonia nicotianae (strain ATCC BAA-1114 / GMI1000) (Ralstonia solanacearum): efe (Q8XPV7)
